Curated chemical-gene interactions, Comparative Toxicogenomics Database
Organism: Canis lupus familiaris

The compound binds to protein:
- NISCH (PMID 24120658)

Interactions in context:
- Guanine Nucleotides inhibits the reaction [the compound binds to NISCH protein] (PMID 24120658)

Compound: Naphazoline (MeSH D009278)
